Reaction: phleomycin (MNXM159658) [side 1] = phleomycin (MNXM159658) [side 2]
Mass and charge balanced. Transport between compartments.

The same reaction in each source database:
- ModelSEED: phleomycin [inside] = phleomycin [outside]

Names: TrnRxn_cpd30697

Source identifiers: ModelSEED rxn39162
MetaNetX MNXR182769
